MNXR175278: RXN-4444.c.metaexp.CPD-7869_CPD-7882

Reaction: eicosan-1-ol (MNXM32770) + O2 (MNXM735438) = Eicosanal (MNXM51868) + H2O2 (MNXM732620)
Mass and charge balanced.

The same reaction in each source database:
- ModelSEED rxn19102 (RXN-4444.c.metaexp.CPD-7869_CPD-7882): O2 + 1-eicosanol = H2O2 + eicosanal
- ModelSEED rxn37241 (RXN-4444.v.metaexp.CPD-7869_CPD-7882): O2 + 1-eicosanol = H2O2 + eicosanal
- ModelSEED rxn37244 (RXN-4444.x.metaexp.CPD-7869_CPD-7882): O2 + 1-eicosanol = H2O2 + eicosanal
